CellML model, repository rhjohnstone/PyAP: paci_hyttinen_aaltosetala_severi_ventricularVersion

Publication: PMID 23722932

electrophysiology cardiac

Component Membrane
  values: Vm = -0.074334 volt
  d(Vm)/dtime = -(i_K1 + i_to + i_Kr + i_Ks + i_CaL + i_NaK + i_Na + i_NaCa + i_PCa + i_f + i_b_Na + i_b_Ca - i_stim)
Component stim_mode
  values: stim_flag = 0, i_stim_Start = 0 second, i_stim_End = 800 second, i_stim_Amplitude = 5.5e-10 ampere, i_stim_Period = 1 second, i_stim_PulseDuration = 0.005 second
  i_stim = {stim_flag * i_stim_Amplitude / Cm if time >= i_stim_Start and time <= i_stim_End and time - i_stim_Start - floor((time - i_stim_Start) / i_stim_Period) * i_stim_Period <= i_stim_PulseDuration; otherwise 0}
Component current_blockers
  values: TTX_3uM = 0, TTX_10uM = 0, TTX_30uM = 0, E4031_30nM = 0, E4031_100nM = 0, nifed_3nM = 0, nifed_10nM = 0, nifed_30nM = 0, nifed_100nM = 0, Chromanol_iKs30 = 0, Chromanol_iKs50 = 0, Chromanol_iKs70 = 0, Chromanol_iKs90 = 0
Component electric_potentials
  values: PkNa = 0.03
  E_Na = R * T / F * ln(Nao / Nai)
  E_K = R * T / F * ln(Ko / Ki)
  E_Ks = R * T / F * ln((Ko + PkNa * Nao) / (Ki + PkNa * Nai))
  E_Ca = 0.5 * R * T / F * ln(Cao / Cai)
Component i_Na
  values: g_Na = 3671.23 S per F
  TTX_coeff = {0.18 if TTX_3uM = 1; 0.06 if TTX_10uM = 1; 0.02 if TTX_30uM = 1; otherwise 1}
  i_Na = TTX_coeff * g_Na * m^3 * h * j * (Vm - E_Na)
Component i_Na_m_gate
  values: m = 0.102953
  m_inf = 1 / (1 + exp(((-Vm) * 1000 - 34.1) / 5.9))^(1 / 3)
  alpha_m = 1 / (1 + exp(((-Vm) * 1000 - 60) / 5))
  beta_m = 0.1 / (1 + exp((Vm * 1000 + 35) / 5)) + 0.1 / (1 + exp((Vm * 1000 - 50) / 200))
  tau_m = 1 * alpha_m * beta_m / 1000
  d(m)/dtime = (m_inf - m) / tau_m
Component i_Na_h_gate
  values: h = 0.786927
  h_inf = 1 / sqrt(1 + exp((Vm * 1000 + 72.1) / 5.7))
  alpha_h = {0.057 * exp((-(Vm * 1000 + 80)) / 6.8) if Vm < -0.04; otherwise 0}
  beta_h = {2.7 * exp(0.079 * Vm * 1000) + 3.1 * 10^5 * exp(0.3485 * Vm * 1000) if Vm < -0.04; otherwise 0.77 / (0.13 * (1 + exp((Vm * 1000 + 10.66) / (-11.1))))}
  tau_h = {1.5 / ((alpha_h + beta_h) * 1000) if Vm < -0.04; otherwise 2.542 / 1000}
  d(h)/dtime = (h_inf - h) / tau_h
Component i_Na_j_gate
  values: j = 0.253943
  j_inf = 1 / sqrt(1 + exp((Vm * 1000 + 72.1) / 5.7))
  alpha_j = {((-25428) * exp(0.2444 * Vm * 1000) - 6.948 * 10^(-6) * exp((-0.04391) * Vm * 1000)) * (Vm * 1000 + 37.78) / (1 + exp(0.311 * (Vm * 1000 + 79.23))) if Vm < -0.04; otherwise 0}
  beta_j = {0.02424 * exp((-0.01052) * Vm * 1000) / (1 + exp((-0.1378) * (Vm * 1000 + 40.14))) if Vm < -0.04; otherwise 0.6 * exp(0.057 * Vm * 1000) / (1 + exp((-0.1) * (Vm * 1000 + 32)))}
  tau_j = 7 / ((alpha_j + beta_j) * 1000)
  d(j)/dtime = (j_inf - j) / tau_j
Component i_CaL
  values: g_CaL = 8.6357e-05 metre cube per F per s
  nifed_coeff = {0.93 if nifed_3nM = 1; 0.79 if nifed_10nM = 1; 0.56 if nifed_30nM = 1; 0.28 if nifed_100nM = 1; otherwise 1}
  i_CaL = {g_CaL * 2 * F * d * f1 * f2 * fCa * (Cai - 0.341 * Cao + F / (R * T) * (Cai + 0.341 * Cao) * Vm) if 0 - 1e-06 < Vm and Vm < 0 + 1e-06; otherwise g_CaL * 4 * Vm * F^2 / (R * T) * (Cai * exp(2 * Vm * F / (R * T)) - 0.341 * Cao) / (exp(2 * Vm * F / (R * T)) - 1) * d * f1 * f2 * fCa}
Component i_CaL_d_gate
  values: d = 8.96088e-05
  d_infinity = 1 / (1 + exp((-(Vm * 1000 + 9.1)) / 7))
  alpha_d = 0.25 + 1.4 / (1 + exp(((-Vm) * 1000 - 35) / 13))
  beta_d = 1.4 / (1 + exp((Vm * 1000 + 5) / 5))
  gamma_d = 1 / (1 + exp(((-Vm) * 1000 + 50) / 20))
  tau_d = (alpha_d * beta_d + gamma_d) * 1 / 1000
  d(d)/dtime = (d_infinity - d) / tau_d
Component i_CaL_f1_gate
  values: f1 = 0.970412
  f1_inf = 1 / (1 + exp((Vm * 1000 + 26) / 3))
  tau_f1 = (20 + 1102.5 * exp(-((Vm * 1000 + 27)^2 / 15)^2) + 200 / (1 + exp((13 - Vm * 1000) / 10)) + 180 / (1 + exp((30 + Vm * 1000) / 10))) * constf1 / 1000
  constf1 = {1 + 1433 * (Cai - 50 * 1e-06) if f1_inf - f1 > 0; otherwise 1}
  d(f1)/dtime = (f1_inf - f1) / tau_f1
Component i_CaL_f2_gate
  values: f2 = 0.999966
  f2_inf = 0.33 + 0.67 / (1 + exp((Vm * 1000 + 35) / 4))
  constf2 = 1
  tau_f2 = (600 * exp((-(Vm * 1000 + 25)^2) / 170) + 31 / (1 + exp((25 - Vm * 1000) / 10)) + 16 / (1 + exp((30 + Vm * 1000) / 10))) * constf2 / 1000
  d(f2)/dtime = (f2_inf - f2) / tau_f2
Component i_CaL_fCa_gate
  values: fCa = 0.998925, tau_fCa = 0.002 second
  alpha_fCa = 1 / (1 + (Cai / 0.0006)^8)
  beta_fCa = 0.1 / (1 + exp((Cai - 0.0009) / 0.0001))
  gamma_fCa = 0.3 / (1 + exp((Cai - 0.00075) / 0.0008))
  fCa_inf = (alpha_fCa + beta_fCa + gamma_fCa) / 1.3156
  constfCa = {0 if Vm > -0.06 and fCa_inf > fCa; otherwise 1}
  d(fCa)/dtime = constfCa * (fCa_inf - fCa) / tau_fCa
Component i_Kr
  values: g_Kr = 29.8667 S per F
  E4031_coeff = {0.77 if E4031_30nM = 1; 0.5 if E4031_100nM = 1; otherwise 1}
  i_Kr = E4031_coeff * g_Kr * (Vm - E_K) * Xr1 * Xr2 * sqrt(Ko / 5.4)
Component i_Kr_Xr1_gate
  values: Xr1 = 0.00778547, L0 = 0.025, Q = 2.3
  V_half = 1000 * ((-R) * T / (F * Q) * ln((1 + Cao / 2.6)^4 / (L0 * (1 + Cao / 0.58)^4)) - 0.019)
  Xr1_inf = 1 / (1 + exp((V_half - Vm * 1000) / 4.9))
  alpha_Xr1 = 450 / (1 + exp((-45 - Vm * 1000) / 10))
  beta_Xr1 = 6 / (1 + exp((30 + Vm * 1000) / 11.5))
  tau_Xr1 = 1 * alpha_Xr1 * beta_Xr1 / 1000
  d(Xr1)/dtime = (Xr1_inf - Xr1) / tau_Xr1
Component i_Kr_Xr2_gate
  values: Xr2 = 0.432163
  Xr2_infinity = 1 / (1 + exp((Vm * 1000 + 88) / 50))
  alpha_Xr2 = 3 / (1 + exp((-60 - Vm * 1000) / 20))
  beta_Xr2 = 1.12 / (1 + exp((-60 + Vm * 1000) / 20))
  tau_Xr2 = 1 * alpha_Xr2 * beta_Xr2 / 1000
  d(Xr2)/dtime = (Xr2_infinity - Xr2) / tau_Xr2
Component i_Ks
  values: g_Ks = 2.041 S per F
  Chromanol_coeff = {0.7 if Chromanol_iKs30 = 1; 0.5 if Chromanol_iKs50 = 1; 0.3 if Chromanol_iKs70 = 1; 0.1 if Chromanol_iKs90 = 1; otherwise 1}
  i_Ks = Chromanol_coeff * g_Ks * (Vm - E_Ks) * Xs^2 * (1 + 0.6 / (1 + (3.8 * 1e-05 / Cai)^1.4))
Component i_Ks_Xs_gate
  values: Xs = 0.0322945
  Xs_infinity = 1 / (1 + exp(((-Vm) * 1000 - 20) / 16))
  alpha_Xs = 1100 / sqrt(1 + exp((-10 - Vm * 1000) / 6))
  beta_Xs = 1 / (1 + exp((-60 + Vm * 1000) / 20))
  tau_Xs = 1 * alpha_Xs * beta_Xs / 1000
  d(Xs)/dtime = (Xs_infinity - Xs) / tau_Xs
Component i_K1
  values: g_K1 = 28.1492 S per F
  alpha_K1 = 3.91 / (1 + exp(0.5942 * (Vm * 1000 - E_K * 1000 - 200)))
  beta_K1 = ((-1.509) * exp(0.0002 * (Vm * 1000 - E_K * 1000 + 100)) + exp(0.5886 * (Vm * 1000 - E_K * 1000 - 10))) / (1 + exp(0.4547 * (Vm * 1000 - E_K * 1000)))
  XK1_inf = alpha_K1 / (alpha_K1 + beta_K1)
  i_K1 = g_K1 * XK1_inf * (Vm - E_K) * sqrt(Ko / 5.4)
Component i_f
  values: g_f = 30.1031 S per F, E_f = -0.017 volt
  i_f = g_f * Xf * (Vm - E_f)
Component i_f_Xf_gate
  values: Xf = 0.100615
  Xf_infinity = 1 / (1 + exp((Vm * 1000 + 77.85) / 5))
  tau_Xf = 1900 / (1 + exp((Vm * 1000 + 15) / 10)) / 1000
  d(Xf)/dtime = (Xf_infinity - Xf) / tau_Xf
Component i_b_Na
  values: g_b_Na = 0.9 S per F
  i_b_Na = g_b_Na * (Vm - E_Na)
Component i_b_Ca
  values: g_b_Ca = 0.69264 S per F
  i_b_Ca = g_b_Ca * (Vm - E_Ca)
Component i_NaK
  values: Km_K = 1 millimolar, Km_Na = 40 millimolar, PNaK = 1.84142 A per F
  i_NaK = PNaK * Ko / (Ko + Km_K) * Nai / (Nai + Km_Na) / (1 + 0.1245 * exp((-0.1) * Vm * F / (R * T)) + 0.0353 * exp((-Vm) * F / (R * T)))
Component i_NaCa
  values: kNaCa = 4900 A per F, alpha = 2.85714, gamma = 0.35, Ksat = 0.1, KmCa = 1.38 millimolar, KmNai = 87.5 millimolar
  i_NaCa = kNaCa * (exp(gamma * Vm * F / (R * T)) * Nai^3 * Cao - exp((gamma - 1) * Vm * F / (R * T)) * Nao^3 * Cai * alpha) / ((KmNai^3 + Nao^3) * (KmCa + Cao) * (1 + Ksat * exp((gamma - 1) * Vm * F / (R * T))))
Component i_PCa
  values: g_PCa = 0.4125 A per F, KPCa = 0.0005 millimolar
  i_PCa = g_PCa * Cai / (Cai + KPCa)
Component i_to
  values: g_to = 29.9038 S per F
  i_to = g_to * (Vm - E_K) * q * r
Component i_to_q_gate
  values: q = 0.839296
  q_inf = 1 / (1 + exp((Vm * 1000 + 53) / 13))
  tau_q = (6.06 + 39.102 / (0.57 * exp((-0.08) * (Vm * 1000 + 44)) + 0.065 * exp(0.1 * (Vm * 1000 + 45.93)))) / 1000
  d(q)/dtime = (q_inf - q) / tau_q
Component i_to_r_gate
  values: r = 0.0057329
  r_inf = 1 / (1 + exp((-(Vm * 1000 - 22.3)) / 18.75))
  tau_r = (2.75352 + 14.4052 / (1.037 * exp(0.09 * (Vm * 1000 + 30.61)) + 0.369 * exp((-0.12) * (Vm * 1000 + 23.84)))) / 1000
  d(r)/dtime = (r_inf - r) / tau_r
Component model_parameters
  values: Cao = 1.8 millimolar, Nao = 151 millimolar, Ki = 150 millimolar, Ko = 5.4 millimolar, Cm = 9.87109e-11 farad, Vc = 8800 micrometre cube, V_SR = 583.73 micrometre cube, R = 8.31447 joule per mole kelvin, T = 310 kelvin, F = 96485.3 coulomb per mole
Component sodium_dynamics
  values: Nai = 10.9248 millimolar
  d(Nai)/dtime = (-Cm) * (i_Na + i_b_Na + 3 * i_NaK + 3 * i_NaCa) / (F * Vc * 1e-18)
Component calcium_dynamics
  values: Cai = 1.80774e-05 millimolar, Ca_SR = -0.273423 millimolar, a_rel = 16.464 millimolar per second, b_rel = 0.25 millimolar, c_rel = 8.232 millimolar per second, g = 1, tau_g = 0.002 second, Kup = 0.00025 millimolar, Buf_C = 0.25 millimolar, Buf_SR = 10 millimolar, Kbuf_C = 0.001 millimolar, Kbuf_SR = 0.3 millimolar, VmaxUp = 0.56064 millimolar per second, V_leak = 0.00044444 per second
  i_rel = (c_rel + a_rel * Ca_SR^2 / (b_rel^2 + Ca_SR^2)) * d * g * 0.0411
  i_up = VmaxUp / (1 + Kup^2 / Cai^2)
  i_leak = (Ca_SR - Cai) * V_leak
  g_inf = {1 / (1 + (Cai / 0.00035)^6) if Cai <= 0.00035; otherwise 1 / (1 + (Cai / 0.00035)^16)}
  const2 = {0 if g_inf > g and Vm > -0.06; otherwise 1}
  d(g)/dtime = const2 * (g_inf - g) / tau_g
  Cai_bufc = 1 / (1 + Buf_C * Kbuf_C / (Cai + Kbuf_C)^2)
  Ca_SR_bufSR = 1 / (1 + Buf_SR * Kbuf_SR / (Ca_SR + Kbuf_SR)^2)
  d(Cai)/dtime = Cai_bufc * (i_leak - i_up + i_rel - (i_CaL + i_b_Ca + i_PCa - 2 * i_NaCa) * Cm / (2 * Vc * F * 1e-18))
  d(Ca_SR)/dtime = Ca_SR_bufSR * Vc / V_SR * (i_up - (i_rel + i_leak))